Candidate Homo sapiens genes, from OCR of the figure and alias matching: COQ6, COQ2, COQ3, COQ5, COQ7
Candidate Mus musculus genes, from OCR of the figure and alias matching: Coq6, oh, Coq2, Coq3, Coq5, Coq7, Hc

Caption: Proposed models of the CoQ10biosynthetic pathway in mammals showing two alternative sequences of reactions (the decaprenyl chain is abbreviated as R). Path (a) corresponds to the traditional model in which COQ6 acts after the condensation of the ring with the isoprene tail, while path (b) shows the unknown decarboxylase and hydroxylase (in blue) acting before COQ6, consistent with the accumulation of 4-HP10 in COQ6-deficient cells. Path (c) depicts the same pathway when VA is employed instead of 4-HB. Biosynthesis can occur even in the absence of COQ6 because carbon C5 of the ring is already bound to a methoxyl group in VA.
Paper: Vanillic Acid Restores Coenzyme Q Biosynthesis and ATP Production in Human Cells Lacking COQ6. Manuel J. Acosta Lopez, et al. Oxid Med Cell Longev. 2019;2019:3904905. PMC6652073, F6
Pathway figure: Proposed models of the CoQ10biosynthetic pathway in mammals showing two alternative sequences of reactions (the decaprenyl chain is abbreviated as R)
